# LGI4
Organism: Homo sapiens
Identifier: Q8N135
Protein name: Leucine-rich repeat LGI family member 4

Regulation collected from pathway and interaction resources:
1. AR (Androgen receptor) regulates transcription of LGI4 [HTRIdb; PMID 20610535]

Intercellular roles and location: ecm, ligand, secreted